Pathway figure: Energies for the two regioisomeric alkene insertion pathways involving the Si and Re face of the alkene
Paper: Catalyst-Controlled Regioselectivity in the Synthesis of Branched Conjugated Dienes via Aerobic Oxidative Heck Reactions. Changwu Zheng, et al. J Am Chem Soc. ;134(40):16496-16499. PMC3495987, F1

Caption: Energies for the two regioisomeric alkene insertion pathways involving the Si and Re face of the alkene. The chemical structures of the Re-face insertion pathway and the +1 charges on all structures are omitted for clarity. See for additional details.
